Cap-dependent Translation Initiation

Organism: Homo sapiens
Source: Reactome R-HSA-72737

Parent pathway: Eukaryotic Translation Initiation
Child pathways:
- Ribosomal scanning and start codon recognition (followed by: GTP hydrolysis and joining of the 60S ribosomal subunit)
- GTP hydrolysis and joining of the 60S ribosomal subunit (followed by: Recycling of eIF2:GDP)
- Recycling of eIF2:GDP
- Formation of a pool of free 40S subunits (followed by: Formation of the ternary complex, and subsequently, the 43S complex)
- Formation of the ternary complex, and subsequently, the 43S complex
- Activation of the mRNA upon binding of the cap-binding complex and eIFs, and subsequent binding to 43S

Translation initiation is a complex process in which the Met-tRNAi initiator, 40S, and 60S ribosomal subunits are assembled by eukaryotic initiation factors (eIFs) into an 80S ribosome at the start codon of an mRNA. The basic mechanism for this process can be described as a series of five steps: 1) formation of a pool of free 40S subunits, 2) formation of the ternary complex (Met-tRNAi/eIF2/GTP), and subsequently, the 43S complex (comprising the 40S subunit, Met-tRNAi/eIF2/GTP, eIF3 and eIF1A), 3) activation of the mRNA upon binding of the cap-binding complex eIF4F, and factors eIF4A, eIF4B and eIF4H, with subsequent binding to the 43S complex, 4) ribosomal scanning and start codon recognition, and 5) GTP hydrolysis and joining of the 60S ribosomal subunit.

Members (sub-pathways included) (125): EIF1AX, EIF2B1, EIF2B2, EIF2B3, EIF2B4, EIF2B5, EIF2S1, EIF2S2, EIF2S3, EIF3A, EIF3B, EIF3C, EIF3D, EIF3E, EIF3F, EIF3G, EIF3H, EIF3I, EIF3J, EIF3K, EIF3L, EIF3M, EIF4A1, EIF4A2, EIF4B, EIF4E, EIF4EBP1, EIF4G1, EIF4H, EIF5, EIF5B, FAU, J01866, M11167, M13699, PABPC1, RPL10, RPL10A, RPL10L, RPL11, RPL12, RPL13, RPL13A, RPL14, RPL15, RPL17, RPL18, RPL18A, RPL19, RPL21, RPL22, RPL22L1, RPL23, RPL23A, RPL24, RPL26, RPL26L1, RPL27, RPL27A, RPL28, RPL29, RPL3, RPL30, RPL31, RPL32, RPL34, RPL35, RPL35A, RPL36, RPL36A, RPL36AL, RPL37, RPL37A, RPL38, RPL39, RPL39L, RPL3L, RPL4, RPL41, RPL5, RPL6, RPL7, RPL7A, RPL8, RPL9, RPLP0, RPLP1, RPLP2, RPS10, RPS11, RPS12, RPS13, RPS14, RPS15, RPS15A, RPS16, RPS17, RPS18, RPS19, RPS2, RPS20, RPS21, RPS23, RPS24, RPS25, RPS26, RPS27, RPS27A, RPS27L, RPS28, RPS29, RPS3, RPS3A, RPS4X, RPS4Y1, RPS4Y2, RPS5, RPS6, RPS7, RPS8, RPS9, RPSA, UBA52, V00589, X03205